Kinetic measurements of one enzymatic reaction
Trypanosoma brucei: trypanothione synthase (EC 6.3.1.9), tryS (Q8IEX1). Source: Dissecting the catalytic mechanism of Trypanosoma brucei trypanothione synthetase by kinetic analysis and computational modeling (PMID 23814051).
  - forward direction

Reaction: Enzyme-ATP-Glutathione-Spermidine complex <-> ADP + Enzyme-Glutathione-Phosphate-Spermidine complex (SABIO-RK)